IscR regulon
Polaromonas naphthalenivorans CJ2, RegPrecise 3

Biological process: Iron-sulfur cluster biogenesis
Effector: Iron-sulfur cluster redox state
Regulator family: Rrf2
Regulator locus tag: Pnap_2291
Regulog: IscR - Comamonadaceae
Regulator type: Transcription factor
Regulation mode: activator (repressor)
Size: 7 genes in 1 operons
Method: comparative genomics reconstruction; positions are relative to the first gene's start codon

Regulated operons:
Operon iscR-iscS-iscU-iscA-hscB-hscA-fdx
  Site: ATACTTGACGAAATTAGTCAAGAAC at -152 (score 6.3)
  iscR (Pnap_2291): Iron-sulfur cluster regulator IscR
  iscS (Pnap_2290): Cysteine desulfurase (EC 2.8.1.7), IscS subfamily
  iscU (Pnap_2289): Iron-sulfur cluster assembly scaffold protein IscU
  iscA (Pnap_2288): Iron binding protein IscA for iron-sulfur cluster assembly
  hscB (Pnap_2287): Chaperone protein HscB
  hscA (Pnap_2286): Chaperone protein HscA
  fdx (Pnap_2285): ferredoxin, 2Fe-2S type, ISC system
